5-hydroxy-2-methyl-2-(4-methylpent-3-enyl)-7-pentyl-chromene-6-carboxylic acid (cpd24741) in ModelSEED biochemistry

formula C22H29O4, charge -1, mass 358.0; SMILES CCCCC=c1cc2c(c(O)c1C(=O)[O-])=CCC(C)(CCC=C(C)C)O2; InChIKey LIUSWWYGMWHXRD-UHFFFAOYSA-M

Synonyms: (+)-cannabichromenate; 5-hydroxy-2-methyl-2-(4-methylpent-3-en-1-yl)-7-pentyl-2H-1-benzopyran-6-carboxylate; 5-hydroxy-2-methyl-2-(4-methylpent-3-en-1-yl)-7-pentyl-2H-chromene-6-carboxylate; 5-hydroxy-2-methyl-2-(4-methylpent-3-enyl)-7-pentylchromene-6-carboxylate; CBCA; cannabichromenate; cannabichromenic acid; cannabichromenic acid(1-)

MetaCyc CPD-7171; ChEBI 167554

Formed in:
- O2 + CBGA <=> H2O2 + 5-hydroxy-2-methyl-2-(4-methylpent-3-enyl)-7-pentyl-chromene-6-carboxylic acid (rxn24481, EC 1.3.3.-)
- Acceptor + CBGA <=> 5-hydroxy-2-methyl-2-(4-methylpent-3-enyl)-7-pentyl-chromene-6-carboxylic acid + Donor-H2 (rxn44382, EC 1.21.99.-)
- Acceptor + CBNRA <=> 5-hydroxy-2-methyl-2-(4-methylpent-3-enyl)-7-pentyl-chromene-6-carboxylic acid + Donor-H2 (rxn44963)
- CBGA + Sulfur-Acceptors <=> 2 H+ + 5-hydroxy-2-methyl-2-(4-methylpent-3-enyl)-7-pentyl-chromene-6-carboxylic acid + Donor-H2 (rxn54872)
- CBNRA + Sulfur-Acceptors <=> 2 H+ + 5-hydroxy-2-methyl-2-(4-methylpent-3-enyl)-7-pentyl-chromene-6-carboxylic acid + Donor-H2 (rxn56195)
Consumed in:
- H+ + 5-hydroxy-2-methyl-2-(4-methylpent-3-enyl)-7-pentyl-chromene-6-carboxylic acid => CO2 + Cannabichromene (rxn24484)
- 2 H+ + 5-hydroxy-2-methyl-2-(4-methylpent-3-enyl)-7-pentyl-chromene-6-carboxylic acid => CBNRA (rxn24489, EC 1.3.-.-)